Equation: sn-glycerol 3-phosphate + an acyl-CoA = a 2-acyl-sn-glycerol 3-phosphate + CoA
Left side:
- sn-glycerol 3-phosphate [sn-glycerol 3-phosphate(2−)]: CHEBI:57597; formula C3H7O6P, charge -2; SMILES O=P([O-])([O-])OC[C@H](O)CO
- an acyl-CoA [acyl-CoA(4−)]: CHEBI:58342; formula C22H31N7O17P3SR, charge -4; SMILES [1*]C(=O)SCCNC(=O)CCNC(=O)[C@H](O)C(C)(C)COP(=O)([O-])OP(=O)([O-])OC[C@H]1O[C@@H](n2cnc3c(N)ncnc32)[C@H](O)[C@@H]1OP(=O)([O-])[O-]
Right side:
- a 2-acyl-sn-glycerol 3-phosphate [2-acyl-sn-glycero-3-phosphate(2−)]: CHEBI:64982; formula C4H6O7PR, charge -2; SMILES *C(=O)O[C@H](CO)COP(=O)([O-])[O-]
- CoA [coenzyme A(4−)]: CHEBI:57287; formula C21H32N7O16P3S, charge -4; SMILES CC(C)(COP(=O)([O-])OP(=O)([O-])OC[C@H]1O[C@@H](n2cnc3c(N)ncnc32)[C@H](O)[C@@H]1OP(=O)([O-])[O-])[C@@H](O)C(=O)NCCC(=O)NCCS
Reaction SMILES (left to right): O=P([O-])([O-])OC[C@H](O)CO.[1*]C(=O)SCCNC(=O)CCNC(=O)[C@H](O)C(C)(C)COP(=O)([O-])OP(=O)([O-])OC[C@H]1O[C@@H](N2C=NC3=C2N=CN=C3N)[C@H](O)[C@@H]1OP(=O)([O-])[O-]>>*C(=O)O[C@H](CO)COP(=O)([O-])[O-].CC(C)(COP(=O)([O-])OP(=O)([O-])OC[C@H]1O[C@@H](N2C=NC3=C2N=CN=C3N)[C@H](O)[C@@H]1OP(=O)([O-])[O-])[C@@H](O)C(=O)NCCC(=O)NCCS
Status: approved, chemically balanced.

Enzymes curated in Swiss-Prot (2 proteins, 1 organisms):
- Arabidopsis thaliana (Mouse-ear cress): GPAT6 (O80437; experimental; PMID:12897259, PMID:20551224); GPAT4 (Q9LMM0; experimental; PMID:12897259, PMID:20551224)

Literature: PMID:20551224, PMID:12897259

Enzyme classification: EC 2.3.1.198, glycerol-3-phosphate 2-O-acyltransferase
Gene Ontology function: GO:0090447 glycerol-3-phosphate 2-O-acyltransferase activity
Cross-references: KEGG R06872; MetaCyc RXN-13112
Rhea entry RHEA:33559.
